One subsystem of iDPM21RW: Model of Dolosigranulum pigrum 83VPs KB5 (BioModels MODEL2012220003), a genome-scale metabolic model of Dolosigranulum pigrum: 9 reactions and 10 genes.

1. 4-aminobenzoate synthase, EC 4.1.3.38
   4-amino-4-deoxychorismate => 4-Aminobenzoate + H+ + Pyruvate  (cytosol)
   Genes: WP_004636760.1
   Rhea 16202, 16201; KEGG R05553; MetaNetX MNXR95436

2. Dihydropteroate synthase, EC 2.5.1.15
   4-Aminobenzoate + 6-hydroxymethyl-dihydropterin pyrophosphate => Dihydropteroate + Diphosphate  (cytosol)
   Genes: WP_112767641.1
   Rhea 19949, 19952; KEGG R03067; MetaNetX MNXR97439

3. Dihydrofolate synthase, EC 6.3.2.12, 6.3.2.17
   ATP + Dihydropteroate + L-Glutamate => ADP + 7,8-Dihydrofolate + H+ + Phosphate  (cytosol)
   Genes: WP_112767641.1 or WP_143332962.1
   Rhea 23585, 23584; KEGG R02237; MetaNetX MNXR97403

4. Dihydrofolate reductase, EC 1.5.1.3
   7,8-Dihydrofolate + H+ + Nicotinamide adenine dinucleotide phosphate - reduced <=> Nicotinamide adenine dinucleotide phosphate + 5,6,7,8-Tetrahydrofolate  (cytosol)
   Genes: WP_143333390.1
   Rhea 15009, 15010; KEGG R00939; MetaNetX MNXR97401

5. Dihydropteroate synthase, EC 2.5.1.15
   4-Aminobenzoate + 2 Amino 4 hydroxy 6 hydroxymethyl 7 8 dihydropteridine diphosphate => Dihydropteroate + Diphosphate  (cytosol)
   Genes: WP_112767641.1
   Rhea 19949, 19952; KEGG R03067; MetaNetX MNXR97439

6. Dihydroneopterin triphosphate pyrophosphatase, EC 3.6.1.67
   2-Amino-4-hydroxy-6-(erythro-1,2,3-trihydroxypropyl)dihydropteridine triphosphate + H2O => Dihydroneopterin monophosphate + H+ + Diphosphate  (cytosol)
   Genes: WP_004636958.1 or WP_077316326.1 or WP_111948570.1 or WP_143333553.1
   Rhea 25302, 25303; KEGG R04638; MetaNetX MNXR97680

7. Dihydroneopterin monophosphate dephosphorylase, EC 3.6.1.-
   Dihydroneopterin monophosphate + H2O => Dihydroneopterin + Phosphate  (cytosol)
   Genes: WP_077316326.1 or WP_143333247.1 or WP_143333553.1
   KEGG R04621; MetaNetX MNXR97679

8. Dihydroneopterin aldolase reversible, EC 4.1.2.25
   Dihydroneopterin <=> 6-hydroxymethyl dihydropterin + Glycolaldehyde  (cytosol)
   KEGG R03504; MetaNetX MNXR97415

9. 6-hydroxymethyl-dihydropterin pyrophosphokinase, EC 2.7.6.3
   6-hydroxymethyl dihydropterin + ATP => 6-hydroxymethyl-dihydropterin pyrophosphate + AMP + H+  (cytosol)
   Genes: WP_143333017.1
   Rhea 11415, 11413; KEGG R03503; MetaNetX MNXR100694

Subsystem: Folate biosynthesis - Dolosigranulum pigrum